MNXR190359: reaction in the MetaNetX namespace

Reaction: CMP + a ganglioside GT1aalpha (d18:1(4E)) = CMP-N-acetyl-beta-neuraminate + GD1a
Not balanced or not checked.
Compounds:
- CMP (MNXM1103302; chebi:60377), C9H12N3O8P, charge -2, SMILES NC1=NC(=O)N([C@@H]2O[C@H](COP(=O)([O-])[O-])[C@@H](O)[C@H]2O)C=C1
- a ganglioside GT1aalpha (d18:1(4E)) (MNXM147030; chebi:78571), C78H127N5O47*, charge -3, SMILES [*]C(=O)N[C@@H](CO[C@@H]1O[C@H](CO)[C@@H](O[C@@H]2O[C@H](CO)[C@H](O[C@@H]3O[C@H](CO[C@]4(C(=O)[O-])C[C@H](O)[C@@H](NC(C)=O)[C@H]([C@H](O)[C@H](O)CO)O4)[C@H](O)[C@H](O[C@@H]4O[C@H](CO)[C@H](O)[C@H](O[C@]5(C(=O)[O-])C[C@H](O)[C@@H](NC(C)=O)[C@H]([C@H](O)[C@H](O)CO)O5)[C@H]4O)[C@H]3NC(C)=O)[C@H](O[C@]3(C(=O)[O-])C[C@H](O)[C@@H](NC(C)=O)[C@H]([C@H](O)[C@H](O)CO)O3)[C@H]2O)[C@H](O)[C@H]1O)[C@H](O)/C=C/CCCCCCCCCCCCC
- CMP-N-acetyl-beta-neuraminate (MNXM1103953; chebi:57812), C20H29N4O16P, charge -2, SMILES CC(=O)N[C@H]1[C@H]([C@H](O)[C@H](O)CO)O[C@](OP(=O)([O-])OC[C@H]2O[C@@H](N3C=CC(N)=NC3=O)[C@H](O)[C@@H]2O)(C(=O)[O-])C[C@@H]1O
- GD1a (MNXM1105969; seedM:cpd02999), C67H111N4O39*, charge -2, SMILES [*]C(=O)N[C@@H](CO[C@@H]1O[C@H](CO)[C@@H](O[C@@H]2O[C@H](CO)[C@H](O[C@@H]3O[C@H](CO)[C@H](O)[C@H](O[C@@H]4O[C@H](CO)[C@H](O)[C@H](O[C@]5(C(=O)[O-])C[C@H](O)[C@@H](NC(C)=O)[C@H]([C@H](O)[C@H](O)CO)O5)[C@H]4O)[C@H]3NC(C)=O)[C@H](O[C@]3(C(=O)[O-])C[C@H](O)[C@@H](NC(C)=O)[C@H]([C@H](O)[C@H](O)CO)O3)[C@H]2O)[C@H](O)[C@H]1O)[C@H](O)/C=C/CCCCCCCCCCCCC

The same reaction in each source database:
- ModelSEED rxn39547: CMP-N-acetylneuraminate + GD1a = CMP + GT1aalpha
